Causal activity model. Organism: Danio rerio.

1. activity of smyhc1 [PMID 37121308]
   is causally upstream of or within regulation of myofibril size [PMID 37121308]

Gene products: smyhc1

Model: Myofibril growth enabled by smyhc1 Drer